Regulon: ylaC regulon
Organism: Bacillus subtilis 168
Source: SubtiWiki
RNA polymerase ECF-type sigma factor YlaC
Function: SW.3.2.1
Locus: BSU_14730

Activated targets (4):
Operon ylaA-ylaB-ylaC-ylaD
  - ylaA (BSU_14710), unknown: sigma factor
  - ylaB (BSU_14720), unknown: sigma factor
  - ylaC (BSU_14730), RNA polymerase ECF-type sigma factor YlaC: sigma factor
  - ylaD (BSU_14740), anti-Sigma (YlaC): sigma factor
